Pathway figure: Proposed mechanistic hypothesis based on the published data and the results of our studies in patients with ADPKD (,,)
Paper: Pravastatin Therapy and Biomarker Changes in Children and Young Adults with Autosomal Dominant Polycystic Kidney Disease. Jelena Klawitter, et al. Clin J Am Soc Nephrol. 2015 Sep 4;10(9):1534-1541. PMC4559520, F1
Automatic matches of the figure's words to Homo sapiens gene names (unchecked): ALOX15, NOS3, ENO4, ACSM3, PTGDS, HPGDS

Caption: Proposed mechanistic hypothesis based on the published data and the results of our studies in patients with ADPKD (,,). A vicious cycle is created in which renal cysts activate the RAAS, and the resulting increase in AngII leads to (1) increased levels of eNOS inhibitor ADMA, which further depletes NO; (2) increased HCy and SAH levels within the methylation pathway and diminished methylation capacity (SAM/SAH); and (3) increased metabolism of AA, leading to generation of proinflammatory and oxidative stress–accelerating PGs as well as HETE and HODE. Oxidative stress, vascular inflammation, and endothelial dysfunction in turn augment the cyst expansion and activate the RAAS. 8-isoP, 8-isoprostane; ADMA, asymmetric dimethylarginine; ADPKD, autosomal dominant polycystic kidney disease; AngII, angiotensin II; eNOS, endothelial nitric oxide synthase; HCy, homocysteine; HETE, hydroxyeicosatetraenoic acid; HODE, hydroxyoctadecadienoic acid; LOX, lipoxygenase; NO, nitric oxide; RAAS, renin-angiotensin-aldosterone system; SAH, S-adenosyl homocysteine; SAM, S-adenosyl methionine; SDMA, symmetric dimethylarginine.
